# Ewing sarcoma
KEGG disease H00035
Category: Cancer

Ewing sarcoma is the second most common malignant bone tumor occurring in children and young adults, and accounts for 10-15% of all primary bone tumors. The annual incidence is approximately 0.6/million total population, and it usually occurs between the ages of 10 and 20 years. Ewing's sarcoma is in 85% of cases associated with the translocation t(11;22)(q24;q12), which leads to the formation of the EWSR1-FLI1 fusion gene. In another 10-15% of cases the translocation t(21;22)(q22;q12) generates the EWSR1-ERG fusion, whereas the remaining 1-5% of cases may harbor one of several possible translocations, each resulting in a fusion gene containing a portion of the EWSR1 gene and a member of the ETS family of transcription factors.

## Genes
- EWSR1-FLI1 (translocation) (Fli-1 proto-oncogene, ETS transcription factor)
- EWSR1-ERG (translocation) (ETS transcription factor ERG)
- EWSR1-ETV1 (translocation) (ETS variant transcription factor 1)
- EWSR1-ETV4 (translocation) (ETS variant transcription factor 4)
- EWSR1-FEV (translocation) (FEV transcription factor, ETS family member)
- EWSR1 (EWS RNA binding protein 1)

## Drugs
- Dactinomycin

## Parent group
- Solid tumor
- Soft tissue sarcomas

## Classification
- Human diseases in ICD-11 classification > 02 Neoplasms > Malignant neoplasms, except primary neoplasms of lymphoid, haematopoietic, central nervous system or related tissues > Malignant neoplasms, stated or presumed to be primary, of specified sites, except of lymphoid, haematopoietic, central nervous system or related tissues > Malignant mesenchymal neoplasms > 2B52  Ewing sarcoma, primary site
- Cancer-associated carbohydrates [br08441.html]

## Cross-references
- ICD-11: 2B52
- MeSH: D012512
- OMIM: 612219

## References
- Burchill SA. Ewing's sarcoma: diagnostic, prognostic, and therapeutic implications of molecular abnormalities. J Clin Pathol 56:96-102 (2003) PMID:12560386 [description, gene, tumor type]
- Arvand A and Denny CT. Biology of EWS/ETS fusions in Ewing's family tumors. Oncogene 20:5747-54 (2001) doi:10.1038/sj.onc.1204598
- Riggi N and Stamenkovic I. The Biology of Ewing sarcoma. Cancer Lett 254:1-10 (2007) doi:10.1016/j.canlet.2006.12.009
- Khoury JD. Ewing sarcoma family of tumors. Adv Anat Pathol 12:212-20 (2005) PMID:16096383 [marker]
- Riley RD et al. A systematic review and evaluation of the use of tumour markers in paediatric oncology: Ewing's sarcoma and neuroblastoma. Health Technol Assess 7:1-162 (2003) PMID:12633526 [marker]
